1'-[1,2-diacyl-sn-glycero-3-phospho]-3'-[2-acyl-sn-glycero-3-phospho]-glycerol + a 1,2-diacyl-sn-glycero-3-phosphocholine = a cardiolipin + a 1-acyl-sn-glycero-3-phosphocholine
Rhea reaction RHEA:80535

Left side:
- 1'-[1,2-diacyl-sn-glycero-3-phospho]-3'-[2-acyl-sn-glycero-3-phospho]-glycerol [1-monolysocardiolipin(2−)]: CHEBI:65092; formula C12H17O16P2R3, charge -2; SMILES *C(=O)OC[C@H](COP(=O)([O-])OCC(O)COP(=O)([O-])OC[C@@H](CO)OC(*)=O)OC(*)=O
- a 1,2-diacyl-sn-glycero-3-phosphocholine [1,2-diacyl-sn-glycero-3-phosphocholine]: CHEBI:57643; formula C10H18NO8PR2, charge 0; SMILES [1*]C(=O)OC[C@H](COP(=O)([O-])OCC[N+](C)(C)C)OC([2*])=O
Right side:
- a cardiolipin [cardiolipin(2−)]: CHEBI:62237; formula C13H16O17P2R4, charge -2; SMILES [1*]C(=O)OC[C@H](COP(=O)([O-])OCC(O)COP(=O)([O-])OC[C@@H](COC([3*])=O)OC([4*])=O)OC([2*])=O
- a 1-acyl-sn-glycero-3-phosphocholine [1-O-acyl-sn-glycero-3-phosphocholine]: CHEBI:58168; formula C9H19NO7PR, charge 0; SMILES [1*]C(=O)OC[C@@H](O)COP(=O)([O-])OCC[N+](C)(C)C
Reaction SMILES (left to right): *C(=O)OC[C@H](COP(=O)([O-])OCC(O)COP(=O)([O-])OC[C@@H](CO)OC(*)=O)OC(*)=O.[1*]C(=O)OC[C@]([H])(COP(=O)([O-])OCC[N+](C)(C)C)OC([2*])=O>>[1*]C(=O)OC[C@H](COP(=O)([O-])OCC(O)COP(=O)([O-])OC[C@@H](COC([3*])=O)OC([4*])=O)OC([2*])=O.[1*]C(=O)OC[C@@H](O)COP(=O)([O-])OCC[N+](C)(C)C
Status: approved, chemically balanced.
General form of 1 reaction(s):
- 1'-[1,2-di-(9Z,12Z-octadecadienoyl)-sn-glycero-3-phospho]-3'-[2-(9Z,12Z-octadecadienoyl)-sn-glycero-3-phospho]-glycerol + 1-hexadecanoyl-2-(9Z,12Z-octadecadienoyl)-sn-glycero-3-phosphocholine = 1',3'-bis-[1,2-di-(9Z,12Z-octadecadienoyl)-sn-glycero-3-phospho]-glycerol + 1-hexadecanoyl-sn-glycero-3-phosphocholine (RHEA:43800)

Literature: PMID:19416660
